Pathway figure: CLR signaling pathway
Paper: Targeting pattern recognition receptors for cancer therapy: Mechanisms and strategies. Dengjie Ouyang, et al. Acta Pharm Sin B. 2025 Nov;15(11). PMC12648050, F6
Candidate Homo sapiens genes, from OCR of the figure and alias matching: CARD9, BAD, SYK, BCL10, HRAS

Caption: CLR signaling pathway. CLRs like Dectin-1, Dectin-2, and Mincle recognize carbohydrate ligands and activate Syk kinase through hem-ITAM or FcR-γ. This triggers NF-κB and MAPK signaling, leading to cytokine production. The recruitment of MALT1 and CARD9 further amplifies immune responses by enhancing cytokine signaling and immune cell activation. CLR, C-type lectin receptor; Syk, spleen tyrosine kinase; ROS, reactive oxygen species; CARD9, caspase recruitment domain protein 9; MALT1, mucosa-associated lymphoid tissue 1; BCL10, B-cell lymphoma 10; IKK, IκB kinase; NF-κB, nuclear factor-κB; NFAT, nuclear factor of activated T cell; Ras-GRF1, ras-specific guanine nucleotide-releasing factor 1; ERK, extracellular signal-regulated protein kinase; IL, interleukin
